SP1: innate immunity interactions
Curated in InnateDB. Organism: Homo sapiens.

SP1 physically associates with BAG2 promoter (physical association; BAG2 DNA). chromatin immunoprecipitation assay, epithelial cell, embryonic kidney cell line, PMID 22146591
SP1 physically associates with CD3G promoter (physical association). chromatin immunoprecipitation assay, T cell, T-lymphoma cell line, PMID 17822534
SP1 physically associates with CDKN1A promoter (physical association; CDKN1A DNA). affinity chromatography technology, epithelial cell, cervical cancer cell line, PMID 22001409
SP1 physically associates with CDKN1A promoter (physical association; CDKN1A DNA). chromatin immunoprecipitation assay, epithelial cell, rhabdomyosarcoma cell line, PMID 24589735
SP1 physically associates with FCER1A promoter (physical association). chromatin immunoprecipitation assay, basophil, peripheral blood, PMID 18523286
SP1 physically associates with KIR2DL4 (physical association; KIR2DL4 DNA). chromatin immunoprecipitation assay, mononuclear cell, peripheral blood, PMID 18945643
SP1 physically associates with KIR3DL1 promoter (physical association). electrophoretic mobility supershift assay, natural killer cell, acute lymphoblastic leukemia cell line, PMID 16818466
SP1 physically associates with TFF3 gene (physical association; TFF3 DNA). chromatin immunoprecipitation assay, epithelial cell, colonic cell line, PMID 24743382